Reaction: H(+) (MNXM1) + (S)-Piperidine-2-carboxamide (MNXM8458) + H2O (WATER) = L-pipecolate (MNXM684) + NH4(+) (MNXM729302)
Mass and charge balanced.
Compounds:
- H(+) (MNXM1; mnx:PROTON), H, charge 1, SMILES [H+]
- (S)-Piperidine-2-carboxamide (MNXM8458; chebi:176922), C6H12N2O, charge 0, SMILES NC(=O)[C@@H]1CCCCN1
- H2O (WATER; mnx:WATER), H2O, charge 0, SMILES [H]O[H]
- L-pipecolate (MNXM684; chebi:61185), C6H11NO2, charge 0, SMILES O=C([O-])[C@@H]1CCCC[NH2+]1
- NH4(+) (MNXM729302; chebi:28938), H4N, charge 1, SMILES [H][N+]([H])([H])[H]

The same reaction in each source database:
- KEGG: (S)-Piperidine-2-carboxamide + H2O <=> L-Pipecolate + Ammonia
- MetaCyc: (S)-piperidine-2-carboxamide + H2O => L-pipecolate + ammonium
- ModelSEED: H2O + (S)-Piperidine-2-carboxamide = NH3 + L-Pipecolate
- ModelSEED: H2O + CPD-11620 = NH3 + L-Pipecolate
- ModelSEED: H2O + CPD-11620 = L-Pipecolate + NH4+

Names: (S)-piperidine-2-carboxamide amidohydrolase; R09680; LaaA; L-amino acid amidase; L-proline amide hydrolase; RXN-10757.c; S-stereoselective piperazine-2-tert-butylcarboxamide hydrolase
EC numbers: 3.5.1.101 (L-proline amide hydrolase)
Source identifiers: KEGG R09680, MetaCyc RXN-10757, ModelSEED rxn16524, ModelSEED rxn21104, ModelSEED rxn42849
MetaNetX MNXR113093
